Glutamic Acid
Sus scrofa, Comparative Toxicogenomics Database, MeSH D018698

Effects on cell and tissue processes:
- [bisphenol A affects amino acid metabolic process] which results in decreased abundance of Glutamic Acid, in Endometrium, Cells, Cultured, Organoids (PMID 38848930)
- [bisphenol A affects amino acid metabolic process] which results in decreased secretion of Glutamic Acid, in Endometrium, Cells, Cultured, Organoids, Extracellular Fluid (PMID 38848930)
- [deoxynivalenol affects regulation of glucose metabolic process] which results in increased abundance of Glutamic Acid, in Intestinal Mucosa, Cell Line (PMID 35307453)
